Organism: Histophilus somni (strain 2336) (Haemophilus somnus)

Sub-pathway: succinate from succinyl-CoA (ligase route)
Step 1 of 1: Succinate--CoA ligase [ADP-forming] subunit beta, gene sucC (HSM_1432), UniProt B0UUF3, EC 6.2.1.5
  succinyl-CoA + ADP + phosphate => succinate + ATP + CoA [RHEA:17661]
  succinyl-CoA + GDP + phosphate => GTP + succinate + CoA [RHEA:22120]
  Cofactors: Mg(2+)
  Evidence for the pathway: by sequence model

Pathway: tricarboxylic acid cycle (carbohydrate metabolism) in Histophilus somni (strain 2336) (Haemophilus somnus).
